lipoate biosynthesis and incorporation I

Organism: Mus musculus
Source: MouseCyc (gene list; steps from MetaCyc)

Identifier: PWY0-501
Pathway class: Lipoate Biosynthesis and Salvage
Linked pathways: an octanoyl-[acp] -> palmitate biosynthesis II (type II fatty acid synthase); an octanoyl-[acp] -> palmitate biosynthesis II (type II fatty acid synthase)
Expected taxonomic range: Viridiplantae; Bacteria
References: PMID 11395404, 10671542, 814874, 10832633, 11153271, 11106496, 11389890, 8002607, 11834738, 2188967, 8444795, 6794598, 1655709, 14700636

Summary (from the reference record of this pathway):
General Background

Lipoate is an organosulfur compound that contains a ditholane ring, which is a cyclic disulfide. Lipoate is used as an essential cofactor by many enzyme complexes involved in oxidative metabolism, including the pyruvate dehydrogenase complex [PMID 814874, 6794598, 8444795], the 2-oxoglutarate decarboxylation to succinyl-CoA [PMID 814874, 6794598, 8444795], the 2-oxoisovalerate decarboxylation to isobutanoyl-CoA [PMID 2188967], and the glycine cleavage [PMID 1655709, 8444795].

Each of these enzyme complexes is composed of multiple copies of three enzymes: a substrate-specific decarboxylase-dehydrogenase (E1), a dihydrolipoamide acyltransferase (E2) specific for each type of complex, and a dihydrolipoamide dehydrogenase (E3). The (E2) proteins have a dedicated lipoyl domain. In order for the complex to be active, lipoate must be attached to the lipoyl domain by an amide linkage between its carboxylate moiety and a specific lysine residue in the enzyme [PMID 8444795]..

E1 catalyzes a reaction in which the substrate is attached to the lipoate cofactor and decarboxylated. During this reaction, the lipoate cofactor is reduced to dihydriolipoate. E2 then catalyzes an acyl transfer step, in which the product of the reaction is released. Finally, E3 catalyzes the oxidation of the dihydrolipoyl cofactor back to lipoyl form, with NAD being the ultimate electron acceptor [PMID 2188967].

About This Pathway

The biosynthesis of lipoate is unusual, and shares the same mechanism as the biosynthesis of biotin. The precursor octanoate molecule is first attached to a specific L-lysine residue within the lipoyl domain, and is then converted to lipoate.

The first enzyme in this pathway, lipoyl(octanoyl) transferase, transfers the octanoate moiety from octanoate-[acp] molecule to a specific lysyl residue in lipoate-dependent enzymes, resulting in a [lipoyl-carrier protein] N6-octanoyl-L-lysine, and regenerating the acyl-carrier protein in the process [PMID 8002607, 14700636]. lipoyl(octanoyl) transferase-mediated attachment of octanoate to the apo-domain probably does not occur unless the octanoate is bound to an acyl-carrier protein.

The next enzyme in the pathway, lipoate synthase, catalyzes the conversion of the octanoyl side chain to an active lipoyl, generating a fully active lipoylated domain. The enzyme is an iron-sulfur protein that requires the presence of the cofactor pyridoxal phosphate (PLP), and the molecule S-adenosyl-L-methionine (AdoMet) [PMID 8444795, 11106496]. An electron which originates from the [4Fe-4S] cluster of the enzyme serves to split at least two molecules of AdoMet into a 5'-deoxyadenosyl radical and methionine [PMID 11834738]. The radical then abstracts a hydrogen from a C-H bond of thew octanoyl side chain, becoming 5'-adenosine in the process. The newly-formed unstable octanoyl radical then reacts directly with the Fe-S center of the enzyme. Two sulfur atoms from the center enter the structure of the octanoyl side chain, producing lipoyl, which dissociates from the enzyme along with excess iron, leaving it with a [2Fe-2S] center. Thus, in this unusual reaction, the iron-sulfur center of the enzyme is not just a catalytic accelerator, but also a substrate, donating the two sulfur atoms [PMID 11153271]. It should be noted that although this process has been well documented in vitro [PMID 11106496], there is still a possibility that there exists another sulfur donor in vivo, and that the Fe-S center acts as sulfur donor only in the absence of this natural donor [PMID 11395404].

It has been suggested that the conversion of octanoylated-domains to lipoylated ones described in this pathway may be a type of a repair pathway, activated only if the other lipoate biosynthetic pathways are malfunctioning [PMID 14700636].

Other routes for lipoate incorporation involve the lipoyl-protein ligase LplA, which utilizes either lipoate or octanoate imported from outside the cell (see lipoate salvage I and lipoate biosynthesis and incorporation II).

Lipoate Biosynthesis in Other Organisms

Genes encoding LipA and LipB have been identified in mammalian genomes and it has been shown that mammalian cells are capable of synthesizing (R)-lipoate in mitochondria [PMID 11389890]. However, their significance is not fully understood because it is generally believed that mammals primarily rely on salvaged (R)-lipoate (see lipoate salvage I). Lipoate biosynthesis has also been demonstrated in plants [PMID 10671542].

It is not clear whether Archaea utilize lipoate. No clear evidence is available, although the genes encoding a putative 2-oxoacid dehydrogenase complex have been reported in Haloferax volcanii [PMID 10832633].

Reactions in order:
1. an octanoyl-[acp] + a [lipoyl-carrier protein]-L-lysine => a [lipoyl-carrier protein] N6-octanoyl-L-lysine + a soluble [acyl-carrier protein] + H+ (EC 2.3.1.181; RXN0-947)
2. 2 S-adenosyl-L-methionine + a [lipoyl-carrier protein] N6-octanoyl-L-lysine + an [Fe-S] cluster scaffold protein carrying a [4Fe-4S]+2 cluster + 6 H+ + 2 reduced ferredoxin [iron-sulfur] cluster => a [lipoyl-carrier protein]-N6-[(R)-dihydrolipoyl]-L-lysine + 2 5'-deoxyadenosine + 2 L-methionine + an [Fe-S] cluster scaffold protein + 2 S2- + 4 Fe2+ + 2 oxidized ferredoxin [iron-sulfur] cluster (EC 2.8.1.8; RXN0-949)

Genes (1): Lias
